MNXR171585: reaction in the MetaNetX namespace

Reaction: a cytidine in mRNA (MNXM1091043) + formaldehyde (MNXM1364673) + CO2 (MNXM13) + succinate (MNXM25) = an N(3)-methylcytidine in mRNA (MNXM1091150) + 2-oxoglutarate (MNXM1368744) + O2 (MNXM735438)
Not balanced or not checked.

The same reaction in each source database:
- Rhea 60920: an N(3)-methylcytidine in mRNA + 2-oxoglutarate + O2 = a cytidine in mRNA + formaldehyde + succinate + CO2
